# Fjoh_4822 regulon

Organism: Flavobacteriales bacterium HTCC2170
Source: RegPrecise 3
Regulator type: Transcription factor
Size: 1 genes in 1 operons
Method: comparative genomics reconstruction; positions are relative to the first gene's start codon

Regulated operons:
Operon omp
  Site: AACCGGACTAT-(12)-AACTGGACTAG-(4)-ATCGTCCGGAA at -112 (score 14.9)
  omp (FB2170_07439): TonB-dependent receptor domain protein, putative outer membrane transporter

Biological process: Metabolite transport
Regulator family: GntR/MocR
Regulator locus tag: FB2170_07434
Regulog: Fjoh_4822 - Flavobacteria
